Type: peptide

Targets:
Nav1.1 [Scn1a] (channel blocker, binding; pKd 6.5; rat; PMID 17724025)
Nav1.2 [Scn2a] (channel blocker, inhibition; pKd 8.3; rat; PMID 17724025)
Nav1.4 [Scn4a] (channel blocker, binding; pKd 7.3; rat; PMID 17724025)
Nav1.7 [Scn9a] (channel blocker, binding; pKd 6.5; rat; PMID 17724025)

Ligand: μ-conotoxin KIIIA